Metribolone (part 1 of 2)
Homo sapiens, Comparative Toxicogenomics Database, MeSH D015741

Metribolone results in increased expression of mRNA:
- AIDA, AKIP1, ALDOA, MT-ATP6, BCAS1, BLCAP, BRCA1, BRCA2, BRMS1, CASC3, CDK2AP1, CILK1, CLDN3, CLU, MT-CO1, MT-CO3, CWC27, DIRC1, DLG5, EBAG9, ELAC2, ENTR1, ERGIC3, GDF15, GOLM2, HEXB, HID1, JTB, KNL1, KRT8, LGALS8, LRATD2, LSM1, MAGED2, MCC, MRPS11, MTNAP1, NAA15, NCOA6, MT-ND2, MT-ND4, NEMF, NUCB2, PAGE1, PART1, PDS5B, PMEPA1, POTEM, PPHLN1, PSMD6, PTOV1, RBM6, RDH11, RMC1, RRP7A, SDCCAG8, SEPTIN1, SFXN4, SH3GLB2, SLC35H1, SLC43A1, SLC45A3, SNCG, SPIN1, SPON2, STARD10, STEAP1, STEAP2, TACC1, TPX2, TSHZ1, UQCC2, YTHDF1, ZDHHC2 (PMID 17010196)
- ACSL3, APPBP2, ATXN3, CAMKK2, CRLS1, DYNLL2, ELL2, EVI5, FADS1, FKBP5, GNAI3, HMGCR, INSIG1, KLK2, MAF, MAP7, MED28, MTERF4, NGLY1, ORM1, PIAS1, PTPRM, RHOU, RRP12, SLC30A7, SOCS2, SPCS3, TMEM50A, TRGV9, UBE2J1, ZBTB10 (PMID 16751804)
- ABCC4, ADAM7, C1orf116, CENPN, EAF2, GNMT, HERC3, MPHOSPH9, NNMT, PTGER4, TMPRSS2 (PMID 17010675)
- ATR, BRIP1, BUB1, CCNA2, CDC6, CHEK1, GSTE1, HUS1 (PMID 19318562)
- CXCR4, ELK4, MAK, NR4A1, PER1 (PMID 21440447)
- ATP7B, SLC31A1, STEAP4 (PMID 25320179)
- B2M, SELENOP, STK39 (PMID 17131305)
- ALDH1A3 (PMID 17526768)
- AR (PMID 15994225)
- ARG2 (PMID 20711410)
- BGLAP (PMID 19759027)
- DEK (PMID 23071688)
- EZR (PMID 16873375)
- FDFT1 (PMID 17483544)
- GREB1 (PMID 16496412)
- IGF1 (PMID 25682698)
- IGF1R (PMID 18586690)
- IGFBP3 (PMID 16825320)
- KLK3 (PMID 16740653)
- MMP2 (PMID 16888681)
- MT3 (PMID 23794209)
- NKX3-1 (PMID 11751618)
- SLC30A3 (PMID 14662799)
- TERT (PMID 19561322)

Metribolone results in increased expression of protein:
- ACTB, ACTG1, AKR1A1, ALDH9A1, ANXA4, APMAP, ARCN1, ARHGAP1, BLVRA, CAPZA1, CAPZB, CKB, CNDP2, EEF2, EPHX2, ERP44, FASN, FKBP5, GANAB, GFM1, GLUL, GSPT1, GSS, HMGCS1, HNRNPF, HSPA5, HSPB1, HYOU1, IDE, IDH1, IDI1, IMMT, KRT18, KRT8, LDHD, LTA4H, NANS, NAPA, NLN, NPLOC4, NT5DC1, PANK4, PARK7, PDIA3, PDIA6, PDXDC1, PGM2, PHGDH, PLIN3, PRDX6, PSMC1, PSMC3, PSMD2, RPSA, SEPTIN2, SIL1, SMS, STIP1, SUCLA2, TBCC, UAP1, UBA6, NR1H2, VCL, VCP, WARS1, XPNPEP1 (PMID 17152098)
- HMGCR, INSIG1, KLK2, KLK3 (PMID 16751804)
- AR, KDM3A (PMID 16603237)
- ARG1, ARG2 (PMID 20711410)
- CDKN2A, H2AX (PMID 23272087)
- ACP3 (PMID 17541959)
- ATF3 (PMID 16516039)
- CLU (PMID 17148459)
- DEK (PMID 23071688)
- FDFT1 (PMID 17483544)
- GOT2 (PMID 17626249)
- MT3 (PMID 23794209)
- NDRG1 (PMID 17220478)
- NKX3-1 (PMID 17303007)
- SLC31A1 (PMID 25320179)
- XRN1 (PMID 25797256)

Metribolone results in decreased expression of protein:
- ACADSB, AIP, ASNS, CTSB, CTSD, DCUN1D1, ENO2, FKBP8, FOLH1, FTH1, G6PD, GGCT, GLOD4, HIBADH, HMGB1, HNRNPC, HNRNPH2, HNRNPH3, HNRNPK, HTRA2, KRT1, KRT10, LMNA, MAD1L1, PAK2, PDCD6IP, PDXK, PHB1, PHGDH, PPP2R2A, PRPS2, PSME3, SELENBP1, SERPINB5, TALDO1, TARDBP, TRIM28, TUBB, TXNRD1, UFD1, VTA1, XRCC5 (PMID 17152098)
- CREBBP (PMID 15378487)
- PTHLH (PMID 17676588)
- SESN1 (PMID 16751804)

Metribolone results in decreased expression of mRNA:
- CD200, GLRA2, MAN1A1, MAPRE2, PIP4K2B, TNK1 (PMID 17010675)
- AR, FOLH1, KLK3, NKX3-1, TMPRSS2 (PMID 12711008)
- MMP16, NAV1, OSR2, PKIB, SESN1 (PMID 16751804)
- CREBBP (PMID 15378487)
- HOTAIR (PMID 26411689)
- MIR204 (PMID 25797256)
- TRPS1 (PMID 19759027)

Metribolone affects the splicing of mRNA:
- BRI3, CSNK1A1, EIF3K, LHPP, MED18, MYL6B, MT-ND4, NDUFA3, OAZ1, OGDH, PCMT1, PDXK, PRDX1, RPL11, RPS27L, UBL5 (PMID 17010196)

Metribolone affects the localization of protein:
- CDH1, HSPA5, LDLR, PRDX3, RMDN1, SCP2, STIP1, USP5 (PMID 17440980)
- AR (PMID 19622577)

Metribolone results in increased phosphorylation of protein:
- ATM, ATR, CHEK1, CHEK2 (PMID 23272087)
- AKT1 (PMID 17325745)
- EZR (PMID 16873375)

Metribolone results in increased secretion of protein:
- CXCL8, SERPINE1 (PMID 20711410)
- KLK3 (PMID 15950459)

Metribolone binds to protein:
- AR (PMID 10188193)
- PGR (PMID 15189034)

Metribolone results in increased activity of protein:
- AR (PMID 10053169)
- TERT (PMID 19561322)

Metribolone binds to protein mutant form:
- AR (PMID 15336702)

Metribolone results in decreased expression of mRNA mutant form:
- AR (PMID 15950459)

Metribolone results in increased activity of protein mutant form:
- AR (PMID 11956172)

Metribolone results in decreased expression of mRNA alternative form:
- CLU (PMID 17148459)

Metribolone results in increased expression of mRNA alternative form:
- CLU (PMID 17148459)

Metribolone results in decreased activity of protein:
- HSF1 (PMID 34170685)

Metribolone affects the expression of mRNA:
- PMEPA1 (PMID 12711008)

Metribolone affects the expression of mRNA alternative form:
- PRKACB (PMID 16949795)

Metribolone affects the expression of protein alternative form:
- PRKACB (PMID 16949795)

Interactions in context:
- Metribolone promotes the reaction [NDRG1 protein binds to ACSL3 protein] (PMID 17220478)
- Metribolone promotes the reaction [NDRG1 protein binds to ACTB protein] (PMID 17220478)
- bicalutamide inhibits the reaction [Metribolone results in increased phosphorylation of AKT1 protein] (PMID 17325745)
- Hydrogen Peroxide promotes the reaction [Metribolone results in increased phosphorylation of AKT1 protein] (PMID 17325745)
- AMH protein inhibits the reaction [Metribolone results in increased expression of KLK3 mRNA] (PMID 16740653)
- Metribolone promotes the reaction [NDRG1 protein binds to AP1M2 protein] (PMID 17220478)
- Metribolone promotes the reaction [NDRG1 protein binds to AP2M1 protein] (PMID 17220478)
- 1,2,3,6,7,8-hexachlorodibenzodioxin inhibits the reaction [Metribolone results in increased activity of AR protein] (PMID 18324785)
- 16 alpha,17-epoxyprogesterone inhibits the reaction [Metribolone results in increased activity of AR protein] (PMID 18324785)
- 17-(5'-isoxazolyl)androsta-4,16-dien-3-one inhibits the reaction [Metribolone binds to AR protein] (PMID 11118046)
- 17 alpha,20 beta-dihydroxypregn-4-en-3-one inhibits the reaction [Metribolone results in increased activity of AR protein] (PMID 18324785)
- 1-acetonaphthone inhibits the reaction [Metribolone results in increased activity of AR protein] (PMID 18324785)
- 1-aminopyrene inhibits the reaction [Metribolone results in increased activity of AR protein] (PMID 18324785)
- 1-hydroxypyrene inhibits the reaction [Metribolone results in increased activity of AR protein] (PMID 18324785)
- 1-nitropyrene inhibits the reaction [Metribolone results in increased activity of AR protein] (PMID 18324785)
- 20-hydroximino-4,16-pregnadien-3-one inhibits the reaction [Metribolone binds to AR protein] (PMID 11118046)
- 2,2-(2-chlorophenyl-4'-chlorophenyl)-1,1-dichloroethene inhibits the reaction [Metribolone results in increased activity of AR protein] (PMID 18324785)
- 2,2',3',4,4',5-hexachlorobiphenyl inhibits the reaction [Metribolone results in increased activity of AR protein] (PMID 18324785)
- 2,2',4,5'-tetrabromodiphenyl ether inhibits the reaction [Metribolone results in increased activity of AR protein] (PMID 18324785)
- 2,2',4,5'-tetrachlorobiphenyl inhibits the reaction [Metribolone results in increased activity of AR protein] (PMID 18324785)
- 2,2'-biphenol inhibits the reaction [Metribolone results in increased activity of AR protein] (PMID 18324785)
- 2,2-bis(4-hydroxyphenyl)-1,1,1-trichloroethane inhibits the reaction [Metribolone binds to and results in increased activity of AR protein] (PMID 15589981)
- 2,2'-dichlorobiphenyl inhibits the reaction [Metribolone results in increased activity of AR protein] (PMID 18324785)
- 2,3,3',4,4',5-hexachlorobiphenyl inhibits the reaction [Metribolone results in increased activity of AR protein] (PMID 18324785)
- 2,3,3',4,4'-pentachlorobiphenyl inhibits the reaction [Metribolone results in increased activity of AR protein] (PMID 18324785)
- 2,3',4,4',5-pentachlorobiphenyl inhibits the reaction [Metribolone results in increased activity of AR protein] (PMID 18324785)
- 2,3,4,4'5-pentachlorobiphenyl inhibits the reaction [Metribolone results in increased activity of AR protein] (PMID 18324785)
- 2,3',4,4'-tetrachlorobiphenyl inhibits the reaction [Metribolone results in increased activity of AR protein] (PMID 18324785)
- 2,3,4,5,6-pentachloroaniline inhibits the reaction [Metribolone results in increased activity of AR protein] (PMID 18324785)
- 2,3,4',6-tetrachlorobiphenyl inhibits the reaction [Metribolone results in increased activity of AR protein] (PMID 18324785)
- 2,3,4,7,8-pentachlorodibenzofuran inhibits the reaction [Metribolone results in increased activity of AR protein] (PMID 18324785)
- 2,3,5,6-tetrachlorobiphenyl inhibits the reaction [Metribolone results in increased activity of AR protein] (PMID 18324785)
- 2,3,5,6-tetrachlorohydroquinone inhibits the reaction [Metribolone results in increased activity of AR protein] (PMID 18324785)
- 2,3-dichlorobiphenyl inhibits the reaction [Metribolone results in increased activity of AR protein] (PMID 18324785)
- 2,4,4',5-tetrachlorobiphenyl inhibits the reaction [Metribolone results in increased activity of AR protein] (PMID 18324785)
- 2,4,4'-trichlorobiphenyl inhibits the reaction [Metribolone results in increased activity of AR protein] (PMID 18324785)
- 2,4,6-trichlorobiphenyl inhibits the reaction [Metribolone results in increased activity of AR protein] (PMID 18324785)
- 2,4'-dichlorobiphenyl inhibits the reaction [Metribolone results in increased activity of AR protein] (PMID 18324785)
- 2,5,3'-trichlorobiphenyl inhibits the reaction [Metribolone results in increased activity of AR protein] (PMID 18324785)
- 2,6-dichlorobiphenyl inhibits the reaction [Metribolone results in increased activity of AR protein] (PMID 18324785)
- 2,6-di-tert-butyl-4-hydroxymethylphenol inhibits the reaction [Metribolone results in increased activity of AR protein] (PMID 18324785)
- 2-aminodiphenyl inhibits the reaction [Metribolone results in increased activity of AR protein] (PMID 18324785)
- 2-anthramine inhibits the reaction [Metribolone results in increased activity of AR protein] (PMID 18324785)
- 2-chlorobiphenyl inhibits the reaction [Metribolone results in increased activity of AR protein] (PMID 18324785)
- 2-tert-butylhydroquinone inhibits the reaction [Metribolone results in increased activity of AR protein] (PMID 18324785)
- 3,3'-Dichlorobenzidine inhibits the reaction [Metribolone results in increased activity of AR protein] (PMID 18324785)
- 3,3'-dichlorobiphenyl inhibits the reaction [Metribolone results in increased activity of AR protein] (PMID 18324785)
- 3,4,5,3',4'-pentachlorobiphenyl inhibits the reaction [Metribolone results in increased activity of AR protein] (PMID 18324785)
- 3,5-dichlorobiphenyl inhibits the reaction [Metribolone results in increased activity of AR protein] (PMID 18324785)
- 4,16-androstadien-3-one analog inhibits the reaction [Metribolone binds to AR protein] (PMID 11118046)
- 4,4'-isopropylidenediphenol dimethacrylate inhibits the reaction [Metribolone results in increased activity of AR protein] (PMID 18324785)
- 4-benzylpyridine inhibits the reaction [Metribolone results in increased activity of AR protein] (PMID 18324785)
- 4-methylbenzenethiol inhibits the reaction [Metribolone results in increased activity of AR protein] (PMID 18324785)
- 4-phenylphenol inhibits the reaction [Metribolone binds to AR protein] (PMID 16916032)
- 4-tert-octylphenol inhibits the reaction [Metribolone results in increased activity of AR protein] (PMID 18324785)
- 6-(3-(4-cyano-3-trifluoromethylphenyl)-5,5-dimethyl-4-oxo-2-thioxoimidazolidin-1-yl)pyridine-2-sulfonic acid amide inhibits the reaction [Metribolone affects the localization of AR protein] (PMID 21308717)
- 9,10-Dimethyl-1,2-benzanthracene inhibits the reaction [Metribolone results in increased activity of AR protein] (PMID 18324785)
- 9,10-dimethylanthracene inhibits the reaction [Metribolone results in increased activity of AR protein] (PMID 18324785)
- 9-methylanthracene inhibits the reaction [Metribolone results in increased activity of AR protein] (PMID 18324785)
- Acriflavine inhibits the reaction [Metribolone results in increased activity of AR protein] (PMID 30818834)
- alachlor inhibits the reaction [Metribolone results in increased activity of AR protein] (PMID 18324785)
- alpha,alpha-dimethoxytoluene inhibits the reaction [Metribolone results in increased activity of AR protein] (PMID 18324785)
- alpha-hexachlorocyclohexane inhibits the reaction [Metribolone results in increased activity of AR protein] (PMID 15084347)
- androsta-5,16-dien-3 beta-ol analog inhibits the reaction [Metribolone binds to AR protein] (PMID 11118046)
- anthracene inhibits the reaction [Metribolone results in increased activity of AR protein] (PMID 18324785)
- AR mRNA affects the reaction [Metribolone results in increased expression of ARG1 protein] (PMID 20711410)
- AR mRNA affects the reaction [Metribolone results in increased expression of ARG2 protein] (PMID 20711410)
- AR mRNA affects the reaction [Metribolone results in increased secretion of CXCL8 protein] (PMID 20711410)
- AR protein affects the reaction [Metribolone results in decreased expression of MIR204 mRNA] (PMID 25797256)
- AR protein affects the reaction [Metribolone results in decreased expression of SESN1 protein] (PMID 16751804)
- AR protein affects the reaction [Metribolone results in increased abundance of Reactive Oxygen Species] (PMID 17325745)
- AR protein promotes the reaction [Metribolone results in increased expression of ATP7B mRNA] (PMID 25320179)
- AR protein promotes the reaction [Metribolone results in increased expression of SLC31A1 mRNA] (PMID 25320179)
- AR protein promotes the reaction [Metribolone results in increased expression of SLC31A1 protein] (PMID 25320179)
- AR protein promotes the reaction [Metribolone results in increased expression of STEAP4 mRNA] (PMID 25320179)
- Arsenic Trioxide inhibits the reaction [Metribolone promotes the reaction [AR protein binds to KLK3 promoter]] (PMID 19131511)
- Benzhydryl Compounds inhibits the reaction [Metribolone results in increased activity of AR protein] (PMID 18324785)
- Benzo(a)pyrene inhibits the reaction [Metribolone binds to and results in increased activity of AR protein] (PMID 15589981)
- Benzo(a)pyrene inhibits the reaction [Metribolone results in increased activity of AR protein] (PMID 18324785)
- Benzo(a)pyrene metabolite inhibits the reaction [Metribolone binds to and results in increased activity of AR protein] (PMID 15589981)
- benzo(j)fluoranthene inhibits the reaction [Metribolone results in increased activity of AR protein] (PMID 18324785)
- benzo(k)fluoranthene inhibits the reaction [Metribolone results in increased activity of AR protein] (PMID 18324785)
- Benzophenones inhibits the reaction [Metribolone results in increased activity of AR protein] (PMID 18324785)
- bicalutamide inhibits the reaction [[Metribolone binds to and results in increased activity of AR protein] which results in increased expression of KLK3 protein] (PMID 15336702)
- bicalutamide inhibits the reaction [Metribolone results in increased activity of AR protein] (PMID 10053169, 18324785, 26867867)
- bicalutamide inhibits the reaction [Metribolone results in increased activity of AR protein mutant form] (PMID 11956172)
- bicalutamide inhibits the reaction [Metribolone results in increased folding of and results in increased stability of AR protein] (PMID 18922931)
- bifenox inhibits the reaction [Metribolone results in increased activity of AR protein] (PMID 18324785)
- [bisphenol A binds to and results in decreased activity of AR protein] inhibits the reaction [Metribolone binds to AR protein] (PMID 23562765)
- [bisphenol A binds to and results in decreased activity of AR protein] which results in decreased susceptibility to Metribolone (PMID 23562765)
- [bisphenol AF binds to and results in decreased activity of AR protein] inhibits the reaction [Metribolone binds to AR protein] (PMID 23562765)
- [bisphenol AF binds to and results in decreased activity of AR protein] which results in decreased susceptibility to Metribolone (PMID 23562765)
- bisphenol A inhibits the reaction [Metribolone results in increased activity of AR protein] (PMID 15084347, 18324785, 29427707)
- bitertanol inhibits the reaction [Metribolone binds to and results in increased activity of AR protein] (PMID 23871939)
- Bortezomib inhibits the reaction [Metribolone results in increased activity of AR protein] (PMID 30818834)
- Budesonide inhibits the reaction [Metribolone results in increased activity of AR protein] (PMID 18324785)
- Busulfan inhibits the reaction [Metribolone results in increased activity of AR protein] (PMID 18324785)
- Cadmium Chloride inhibits the reaction [Metribolone binds to AR protein] (PMID 11751618)
- carfilzomib inhibits the reaction [Metribolone results in increased activity of AR protein] (PMID 30818834)
- CH4933468 inhibits the reaction [Metribolone affects the localization of AR protein] (PMID 21308717)
- CH 5166623 inhibits the reaction [Metribolone affects the localization of AR protein] (PMID 21308717)
- chlorobenzilate inhibits the reaction [Metribolone results in increased activity of AR protein] (PMID 18324785)
- chlorocresol inhibits the reaction [Metribolone results in increased activity of AR protein] (PMID 18324785)
- chrysene inhibits the reaction [Metribolone results in increased activity of AR protein] (PMID 18324785)
- Colforsin promotes the reaction [Metribolone results in increased activity of AR protein] (PMID 17219378)
- corticosterone acetate inhibits the reaction [Metribolone results in increased activity of AR protein] (PMID 18324785)
- Corticosterone inhibits the reaction [Metribolone results in increased activity of AR protein] (PMID 18324785)
- Cosmetics inhibits the reaction [Metribolone results in increased activity of AR protein] (PMID 18324785)
- Cyclohexylamines inhibits the reaction [Metribolone results in increased activity of AR protein] (PMID 18324785)
- Cyclopentanes inhibits the reaction [Metribolone results in increased activity of AR protein] (PMID 18324785)
- cypermethrin inhibits the reaction [Metribolone results in increased activity of AR protein] (PMID 18324785)
- Cyproterone Acetate inhibits the reaction [[Metribolone binds to and results in increased activity of AR protein] which results in increased expression of KLK3 protein] (PMID 15336702)
- Cyproterone Acetate inhibits the reaction [Metribolone results in increased activity of AR protein] (PMID 10053169, 18324785)
- Cyproterone Acetate promotes the reaction [Metribolone results in increased expression of AR mRNA] (PMID 15994225)
- DDT inhibits the reaction [Metribolone affects the localization of AR protein] (PMID 25682698)
- DDT inhibits the reaction [Metribolone promotes the reaction [AR protein binds to KLK3 promoter]] (PMID 25682698)
- DDT inhibits the reaction [Metribolone results in increased expression of AR protein] (PMID 25682698)
- Deanol inhibits the reaction [Metribolone results in increased activity of AR protein] (PMID 18324785)
- Dexamethasone inhibits the reaction [Metribolone results in increased activity of AR protein] (PMID 18324785)
- diallyl trisulfide inhibits the reaction [Metribolone affects the localization of AR protein] (PMID 19622577)
- Dianisidine inhibits the reaction [Metribolone results in increased activity of AR protein] (PMID 18324785)
- dichlone inhibits the reaction [Metribolone results in increased activity of AR protein] (PMID 18324785)
- Dichlorodiphenyl Dichloroethylene analog inhibits the reaction [Metribolone results in increased activity of AR protein] (PMID 15084347)
- Dichlorodiphenyl Dichloroethylene inhibits the reaction [Metribolone affects the localization of AR protein] (PMID 25682698)
- Dichlorodiphenyl Dichloroethylene inhibits the reaction [Metribolone binds to and results in increased activity of AR protein] (PMID 15589981)
- Dichlorodiphenyl Dichloroethylene inhibits the reaction [Metribolone promotes the reaction [AR protein binds to KLK3 promoter]] (PMID 25682698)
- Dichlorodiphenyl Dichloroethylene inhibits the reaction [Metribolone results in increased activity of AR protein] (PMID 10053169, 18324785)
- Dichlorodiphenyl Dichloroethylene inhibits the reaction [Metribolone results in increased expression of AR protein] (PMID 25682698)
- Dichlorvos promotes the reaction [Metribolone results in increased activity of AR protein] (PMID 17219378)
- dichlozolinate inhibits the reaction [Metribolone results in increased activity of AR protein] (PMID 18324785)
- Dicofol inhibits the reaction [Metribolone results in increased activity of AR protein] (PMID 18324785)
- Dieldrin inhibits the reaction [Metribolone results in increased activity of AR protein] (PMID 18324785)
- Diethylstilbestrol inhibits the reaction [Metribolone results in increased activity of AR protein] (PMID 18324785)
- Diuron inhibits the reaction [Metribolone results in increased activity of AR protein] (PMID 18324785)
- Endosulfan inhibits the reaction [Metribolone results in increased activity of AR protein] (PMID 18324785)
- enilconazole inhibits the reaction [Metribolone results in increased activity of AR protein] (PMID 18324785)
- enzacamene inhibits the reaction [Metribolone binds to and results in increased activity of AR protein] (PMID 24004914)
- epoxiconazole inhibits the reaction [Metribolone results in increased activity of AR protein] (PMID 18324785)
- Estradiol inhibits the reaction [Metribolone results in increased activity of AR protein] (PMID 18324785)
- Estriol inhibits the reaction [Metribolone results in increased activity of AR protein] (PMID 18324785)
- Ethinyl Estradiol inhibits the reaction [Metribolone results in increased activity of AR protein] (PMID 18324785)
- Etoposide inhibits the reaction [Metribolone results in increased activity of AR protein] (PMID 30818834)
- fenarimol inhibits the reaction [Metribolone results in increased activity of AR protein] (PMID 18324785)
- Fenitrothion inhibits the reaction [Metribolone results in increased activity of AR protein] (PMID 18324785)
- Fenthion inhibits the reaction [Metribolone results in increased activity of AR protein] (PMID 18324785)
- Finasteride inhibits the reaction [Metribolone results in increased activity of AR protein] (PMID 18324785)
- fisetin inhibits the reaction [Metribolone results in increased folding of and results in increased stability of AR protein] (PMID 18922931)
- Flame Retardants inhibits the reaction [Metribolone results in increased activity of AR protein] (PMID 18324785)
- fluoranthene inhibits the reaction [Metribolone results in increased activity of AR protein] (PMID 18324785)
- fluoxastrobin inhibits the reaction [Metribolone results in increased activity of AR protein] (PMID 30818834)
- Flutamide inhibits the reaction [Metribolone binds to and results in increased activity of AR protein] (PMID 15589981)
- Flutamide inhibits the reaction [Metribolone binds to AR protein] (PMID 11118046)
- Food Additives inhibits the reaction [Metribolone results in increased activity of AR protein] (PMID 18324785)
- galaxolide inhibits the reaction [Metribolone results in increased activity of AR protein] (PMID 29427707)
- gamma-Linolenic Acid inhibits the reaction [Metribolone results in increased activity of AR protein] (PMID 18324785)
- Hexylresorcinol inhibits the reaction [Metribolone results in increased activity of AR protein] (PMID 18324785)
- homosalate inhibits the reaction [Metribolone binds to and results in increased activity of AR protein] (PMID 24004914)
- homosalate inhibits the reaction [Metribolone results in increased activity of AR protein] (PMID 18324785)
- Hydrocarbons, Chlorinated inhibits the reaction [Metribolone results in increased activity of AR protein] (PMID 18324785)
- hydroxyflutamide inhibits the reaction [Metribolone results in increased activity of AR protein] (PMID 10053169, 18324785)
- IL6 protein inhibits the reaction [Metribolone results in increased activity of AR protein] (PMID 17219378)
- [iprodione binds to and results in decreased activity of AR protein] inhibits the reaction [Metribolone binds to AR protein] (PMID 19564212)
- Ketoconazole inhibits the reaction [Metribolone results in increased activity of AR protein] (PMID 18324785)
- Linuron inhibits the reaction [Metribolone binds to AR protein] (PMID 10910998)
- Linuron inhibits the reaction [Metribolone results in increased activity of AR protein] (PMID 18324785)
- mancozeb inhibits the reaction [Metribolone binds to and results in increased activity of AR protein] (PMID 23871939)
- meprednisone inhibits the reaction [Metribolone results in increased activity of AR protein] (PMID 18324785)
- Methiocarb inhibits the reaction [Metribolone results in increased activity of AR protein] (PMID 18324785)
- methoxyacetic acid promotes the reaction [Metribolone results in increased activity of AR protein] (PMID 15103026)
- Methoxychlor inhibits the reaction [Metribolone binds to and results in increased activity of AR protein] (PMID 15589981)
- Methoxychlor inhibits the reaction [Metribolone results in increased activity of AR protein] (PMID 18324785)
- Methoxychlor metabolite inhibits the reaction [Metribolone binds to and results in increased activity of AR protein] (PMID 15589981)
- Methyl Parathion inhibits the reaction [Metribolone results in increased activity of AR protein] (PMID 18324785)
- metoprine inhibits the reaction [Metribolone results in increased activity of AR protein] (PMID 30818834)
- Metribolone binds to and affects the folding of AR protein (PMID 28751236)
- [Metribolone binds to and affects the folding of AR protein] affects the reaction [AR protein modified form binds to CNOT1 protein modified form] (PMID 28751236)
- [Metribolone binds to and affects the folding of AR protein] affects the reaction [AR protein modified form binds to EP300 protein modified form] (PMID 28751236)
- [Metribolone binds to and affects the folding of AR protein] affects the reaction [AR protein modified form binds to HELZ2 protein modified form] (PMID 28751236)
- [Metribolone binds to and affects the folding of AR protein] affects the reaction [AR protein modified form binds to NCOA3 protein modified form] (PMID 28751236)
- [Metribolone binds to and affects the folding of AR protein] affects the reaction [AR protein modified form binds to NCOR1 protein modified form] (PMID 28751236)
- [Metribolone binds to and affects the folding of AR protein] affects the reaction [AR protein modified form binds to NR0B2 protein modified form] (PMID 28751236)
- [Metribolone binds to and affects the folding of AR protein] affects the reaction [AR protein modified form binds to TRERF1 protein modified form] (PMID 28751236)
- [Metribolone binds to and affects the folding of AR protein] inhibits the reaction [AR protein modified form binds to CHD9 protein modified form] (PMID 28751236)
- [Metribolone binds to and affects the folding of AR protein] inhibits the reaction [AR protein modified form binds to DHX30 protein modified form] (PMID 28751236)
- [Metribolone binds to and affects the folding of AR protein] inhibits the reaction [AR protein modified form binds to GNAQ protein modified form] (PMID 28751236)
- [Metribolone binds to and affects the folding of AR protein] inhibits the reaction [AR protein modified form binds to HR protein modified form] (PMID 28751236)
- [Metribolone binds to and affects the folding of AR protein] inhibits the reaction [AR protein modified form binds to ITGB3BP protein modified form] (PMID 28751236)
- [Metribolone binds to and affects the folding of AR protein] inhibits the reaction [AR protein modified form binds to KAT2B protein modified form] (PMID 28751236)
- [Metribolone binds to and affects the folding of AR protein] inhibits the reaction [AR protein modified form binds to MEN1 protein modified form] (PMID 28751236)
